Bbs10 mouse PMID:36125046
Organism: Mus musculus
Type: Gene Ontology causal activity model

Activities:
1. activity of Bbs10 [mutant phenotype: PMID 36125046]
   occurs in: retina outer nuclear layer [PMID 36125046]
   is causally upstream of or within cell death [mutant phenotype: PMID 36125046]

2. activity of Bbs10 [mutant phenotype: PMID 36125046]
   occurs in: retinal cone cell [PMID 36125046]
   is causally upstream of or within neuronal action potential [mutant phenotype: PMID 36125046]

3. activity of Bbs10 [mutant phenotype: PMID 36125046]
   occurs in: retinal rod cell [PMID 36125046]
   is causally upstream of or within neuronal action potential [mutant phenotype: PMID 36125046]

4. activity of Bbs10 [mutant phenotype: PMID 36125046]
   is causally upstream of or within visual perception [mutant phenotype: PMID 36125046]

Gene products: Bbs10